An enzyme class
Reactions measured:
- NADP+ + 1-Palmitoylglycerol 3-phosphate <-> H+ + NADPH + Palmitoylglycerone phosphate
- H+ + NADPH + 1-O-Hexadecyl glycerone phosphate <-> NADP+ + 1-O-Hexadecyl-sn-glycerol 3-phosphate
- NADH + H+ + 1-O-Hexadecyl glycerone phosphate <-> NAD+ + 1-O-Hexadecyl-sn-glycerol 3-phosphate
- NADPH + 1-O-Hexadecyl glycerone phosphate <-> NADP+ + 1-O-Hexadecyl-sn-glycerol 3-phosphate

EC 1.1.1.101, acylglycerone-phosphate reductase (SABIO-RK enzyme)
Other names: 1-palmitoylglycerol-3-phosphate:NADP+ oxidoreductase; palmitoyldihydroxyacetone-phosphate reductase; palmitoyl dihydroxyacetone phosphate reductase; palmitoyl-dihydroxyacetone-phosphate reductase; acyldihydroxyacetone phosphate reductase; palmitoyl dihydroxyacetone phosphate reductase
Class: Oxidoreductases > Acting on the CH-OH group of donors > With NAD(+) or NADP(+) as acceptor